Source: MetaCyc pathway diagram

Processes:
1. NAD(P)H + theophylline + H+ + O2 => 1-methylxanthine + formaldehyde + H2O + NAD(P)+
   catalysed by: methylxanthine N3-demethylase (NdmD, NdmB)
2. H+ + O2 + NAD(P)H + 1-methylxanthine => xanthine + NAD(P)+ + H2O + formaldehyde
   catalysed by: methylxanthine N1-demethylase (NdmD, NdmA)
3. theophylline + NAD(P)H + O2 + H+ => 3-methylxanthine + NAD(P)+ + H2O + formaldehyde
   catalysed by: methylxanthine N1-demethylase (NdmD, NdmA)
4. NAD(P)H + 3-methylxanthine + O2 + H+ => xanthine + formaldehyde + NAD(P)+ + H2O
   catalysed by: methylxanthine N3-demethylase (NdmD, NdmB)
5. H2O + xanthine + NAD+ <=> NADH + H+ + urate
   catalysed by: xanthine dehydrogenase; putative xanthine dehydrogenase (XdhA, XdhC, XdhB); xanthine oxidase; At4G34890 (inhibited by p-hydroxymercuribenzoate, potassium cyanide, allopurinol); XDH; xanthine oxidoreductase; XD; xanthine dehydrogenase (xanthine dehydrogenase α subunit, xanthine dehydrogenase γ subunit, xanthine dehydrogenase β subunit) (needs or is activated by MoO2-molybdopterin cofactor, Se0, FAD, an iron-sulfur cluster) (inhibited by hydrogen cyanide)
6. H2O + O2 + xanthine => urate + hydrogen peroxide
   catalysed by: xanthine oxidase (xanthine oxidase 71 kDa subunit, xanthine oxidase 65.6 kDa subunit, xanthine oxidase 61.8 kDa subunit); xanthine oxidase; xanthine oxidoreductase (needs or is activated by MoO2-molybdopterin cofactor, a [2Fe-2S] iron-sulfur cluster, FAD) (inhibited by allopurinol)
7. 3-methylxanthine => 3-methylurate
8. 1-methylxanthine => 1-methylurate
9. theophylline => 1,3-dimethylurate

This is the pathway theophylline degradation

Identifier: PWY-6999
